EC 2.6.1.15: glutamine--pyruvate transaminase

Other names: glutaminase II; glutamine--oxo-acid transaminase; glutamine--pyruvate aminotransferase; glutamine transaminase L
Class: Transferases (EC 2.-.-.-) > Transferring nitrogenous groups (EC 2.6.-.-) > Transaminases (EC 2.6.1.-)
Reaction catalysed:
- L-glutamine + pyruvate = 2-oxoglutaramate + L-alanine
Rhea reactions: L-glutamine + pyruvate = 2-oxoglutaramate + L-alanine (RHEA:10400)
Comments:
- L-methionine can act as donor.
- Glyoxylate can act as acceptor.
